Organism: Talaromyces stipitatus (strain ATCC 10500 / CBS 375.48 / QM 6759 / NRRL 1006) (Penicillium stipitatum)

Sub-pathway: chorismate from D-erythrose 4-phosphate and phosphoenolpyruvate
Step 2 of 7: Pentafunctional AROM polypeptide, gene aroM, UniProt B8M0U4, EC 4.2.3.4, 2.5.1.19, 2.7.1.71, 4.2.1.10, 1.1.1.25
  7-phospho-2-dehydro-3-deoxy-D-arabino-heptonate = 3-dehydroquinate + phosphate [RHEA:21968]
  3-dehydroquinate = 3-dehydroshikimate + H2O [RHEA:21096]
  shikimate + NADP(+) = 3-dehydroshikimate + NADPH + H(+) [RHEA:17737]
  shikimate + ATP = 3-phosphoshikimate + ADP + H(+) [RHEA:13121]
  3-phosphoshikimate + phosphoenolpyruvate = 5-O-(1-carboxyvinyl)-3-phosphoshikimate + phosphate [RHEA:21256]
  Cofactors: Zn(2+)
  Location: Cytoplasm
  Function: The AROM polypeptide catalyzes 5 consecutive enzymatic reactions in prechorismate polyaromatic amino acid biosynthesis.
  Evidence for the pathway: by sequence model
Step 3 of 7: Pentafunctional AROM polypeptide, gene aroM, UniProt B8M0U4, EC 4.2.3.4, 2.5.1.19, 2.7.1.71, 4.2.1.10, 1.1.1.25
  7-phospho-2-dehydro-3-deoxy-D-arabino-heptonate = 3-dehydroquinate + phosphate [RHEA:21968]
  3-dehydroquinate = 3-dehydroshikimate + H2O [RHEA:21096]
  shikimate + NADP(+) = 3-dehydroshikimate + NADPH + H(+) [RHEA:17737]
  shikimate + ATP = 3-phosphoshikimate + ADP + H(+) [RHEA:13121]
  3-phosphoshikimate + phosphoenolpyruvate = 5-O-(1-carboxyvinyl)-3-phosphoshikimate + phosphate [RHEA:21256]
  Cofactors: Zn(2+)
  Location: Cytoplasm
  Function: The AROM polypeptide catalyzes 5 consecutive enzymatic reactions in prechorismate polyaromatic amino acid biosynthesis.
  Evidence for the pathway: by sequence model
Step 4 of 7: Pentafunctional AROM polypeptide, gene aroM, UniProt B8M0U4, EC 4.2.3.4, 2.5.1.19, 2.7.1.71, 4.2.1.10, 1.1.1.25
  7-phospho-2-dehydro-3-deoxy-D-arabino-heptonate = 3-dehydroquinate + phosphate [RHEA:21968]
  3-dehydroquinate = 3-dehydroshikimate + H2O [RHEA:21096]
  shikimate + NADP(+) = 3-dehydroshikimate + NADPH + H(+) [RHEA:17737]
  shikimate + ATP = 3-phosphoshikimate + ADP + H(+) [RHEA:13121]
  3-phosphoshikimate + phosphoenolpyruvate = 5-O-(1-carboxyvinyl)-3-phosphoshikimate + phosphate [RHEA:21256]
  Cofactors: Zn(2+)
  Location: Cytoplasm
  Evidence for the pathway: by sequence model
Step 5 of 7: Pentafunctional AROM polypeptide, gene aroM, UniProt B8M0U4, EC 4.2.3.4, 2.5.1.19, 2.7.1.71, 4.2.1.10, 1.1.1.25
  7-phospho-2-dehydro-3-deoxy-D-arabino-heptonate = 3-dehydroquinate + phosphate [RHEA:21968]
  3-dehydroquinate = 3-dehydroshikimate + H2O [RHEA:21096]
  shikimate + NADP(+) = 3-dehydroshikimate + NADPH + H(+) [RHEA:17737]
  shikimate + ATP = 3-phosphoshikimate + ADP + H(+) [RHEA:13121]
  3-phosphoshikimate + phosphoenolpyruvate = 5-O-(1-carboxyvinyl)-3-phosphoshikimate + phosphate [RHEA:21256]
  Cofactors: Zn(2+)
  Location: Cytoplasm
  Evidence for the pathway: by sequence model
Step 6 of 7: Pentafunctional AROM polypeptide, gene aroM, UniProt B8M0U4, EC 4.2.3.4, 2.5.1.19, 2.7.1.71, 4.2.1.10, 1.1.1.25
  7-phospho-2-dehydro-3-deoxy-D-arabino-heptonate = 3-dehydroquinate + phosphate [RHEA:21968]
  3-dehydroquinate = 3-dehydroshikimate + H2O [RHEA:21096]
  shikimate + NADP(+) = 3-dehydroshikimate + NADPH + H(+) [RHEA:17737]
  shikimate + ATP = 3-phosphoshikimate + ADP + H(+) [RHEA:13121]
  3-phosphoshikimate + phosphoenolpyruvate = 5-O-(1-carboxyvinyl)-3-phosphoshikimate + phosphate [RHEA:21256]
  Cofactors: Zn(2+)
  Location: Cytoplasm
  Evidence for the pathway: by sequence model

Pathway: chorismate biosynthesis (metabolic intermediate biosynthesis) in Talaromyces stipitatus (strain ATCC 10500 / CBS 375.48 / QM 6759 / NRRL 1006) (Penicillium stipitatum).
